SRGAP1: pathway-derived functional interactions
Reactome functional interaction network. Organism: Homo sapiens.

SRGAP1 acts on [activation] RHOA.
SRGAP1 acts on [catalysis] CDC42.
SRGAP1 is functionally linked, without direction, to [same complex, shared input] ROBO1, SLIT2.